Pathway: vibriobactin biosynthesis
Organism: Vibrio cholerae serotype O1 (strain ATCC 39315 / El Tor Inaba N16961)

Class: Siderophore biosynthesis

Member: Vibriobactin-specific 2,3-dihydro-2,3-dihydroxybenzoate dehydrogenase, gene vibA (VC_0774), UniProt Q56632, EC 1.3.1.28
  (2S,3S)-2,3-dihydroxy-2,3-dihydrobenzoate + NAD(+) = 2,3-dihydroxybenzoate + NADH + H(+) [RHEA:23824]
Member: Vibriobactin-specific isochorismatase, gene vibB (VC_0771), UniProt P0C6D3, EC 3.3.2.1
  isochorismate + H2O = (2S,3S)-2,3-dihydroxy-2,3-dihydrobenzoate + pyruvate [RHEA:11112]
  Cofactors: pantetheine 4'-phosphate
Member: Vibriobactin-specific isochorismate synthase, gene vibC (VC_0773), UniProt O07898, EC 5.4.4.2
  chorismate = isochorismate [RHEA:18985]
Member: Vibriobactin-specific 2,3-dihydroxybenzoate-AMP ligase, gene vibE (VC_0772), UniProt O07899, EC 6.2.1.71
  2,3-dihydroxybenzoate + holo-[ACP] + ATP = 2,3-dihydroxybenzoyl-[ACP] + AMP + diphosphate [RHEA:61652]
  Location: Cell inner membrane; Single-pass membrane protein
  Function: Activation of the carboxylate group of 2,3-dihydroxy-benzoate (DHB), via ATP-dependent PPi exchange reactions, to the acyladenylate, preparing that molecule for the final stages of vibriobactin synthesis.
